MNXR194363: reaction in the MetaNetX namespace

Reaction: holo-[peptidyl-carrier protein] (MNXM1090317) + aculene B (MNXM1119294) = L-prolyl-[peptidyl-carrier protein] (MNXM1090834) + aculene D (MNXM1119291)
Not balanced or not checked.
Compounds:
- holo-[peptidyl-carrier protein] (MNXM1090317; rheaG:11480)
- aculene B (MNXM1119294; chebi:155913), C19H28NO3, charge 1, SMILES CCC1=CC(=O)[C@@]2(C)[C@@H](OC(=O)[C@@H]3CCC[NH2+]3)CC(C)=CC[C@H]12
- L-prolyl-[peptidyl-carrier protein] (MNXM1090834; rheaG:14109)
- aculene D (MNXM1119291; chebi:155910), C14H20O2, charge 0, SMILES CCC1=CC(=O)[C@]2(C)[C@@H]1CC=C(C)C[C@@H]2O

The same reaction in each source database:
- Rhea 65104: aculene D + L-prolyl-[peptidyl-carrier protein] = aculene B + holo-[peptidyl-carrier protein]
